# CGS-27023A
Type: synthetic organic

Targets:
- MMP1 [MMP1] (inhibitor, inhibition; pIC50 7.2; human; PMID 21514700)
- MMP14 [MMP14] (inhibitor, inhibition; pIC50 7.6; human; PMID 21514700)
- MMP2 [MMP2] (inhibitor, inhibition; pIC50 7.6; human; PMID 21514700)
- MMP25 [MMP25] (inhibitor, inhibition; pIC50 8.8; human; PMID 21514700)
- MMP3 [MMP3] (inhibitor, inhibition; pIC50 7.8; human; PMID 21514700)
- MMP8 [MMP8] (inhibitor, inhibition; pIC50 8.1; human; PMID 21514700)
- MMP9 [MMP9] (inhibitor, inhibition; pIC50 8.3; human; PMID 21514700)